SUPT5H
Type: protein
Organism: Homo sapiens
Identifier: O00267
Protein name: Transcription elongation factor SPT5

Curated causal relations that act on it:
- CDK9 (Cyclin-dependent kinase 9) up-regulates SUPT5H by phosphorylation at Thr784 (MYGSGSRtPMYGSQT), Thr799 (PLQDGSRtPHYGSQT), Thr806 (TPHYGSQtPLHDGSR), Thr775 (TPMYGSQtPMYGSGS), Thr791 (TPMYGSQtPLQDGSR), Thr814 (PLHDGSRtPAQSGAW), Thr768 (MTSTYGRtPMYGSQT).
  Evidence (PMID 16427012; Homo sapiens): We describe an evolutionarily conserved repetitive heptapeptide motif (consensus = g-s-r/q-t-p) in the c-terminal region (ctr) of hspt5, which, like the c-terminal domain (ctd) of rna pol ii, is highly phosphorylated by p-tefb. Thr-4 residues of the ctr repeats are functionally important phosphorylation sites. In vitro, thr-4 phosphorylation is critical for the elongation activation activity of dsif